A KEGG ortholog group

## Reactions catalysed
* Protein N(pi)-phospho-L-histidine + Lactose <=> Protein histidine + Lactose 6'-phosphate (R04393)

## Pathways
* Galactose metabolism (map00052)
* Metabolic pathways (map01100)
* Phosphotransferase system (PTS) (map02060)

## Functional classification
* KEGG Orthology (KO) > Brite Hierarchies > Protein families: signaling and cellular processes > Transporters
* Enzymes > 2. Transferases > 2.7  Transferring phosphorus-containing groups > 2.7.1  Phosphotransferases with an alcohol group as acceptor > 2.7.1.207  protein-Npi-phosphohistidine---lactose phosphotransferase
* Transporters > Phosphotransferase system (PTS) > Enzyme II > Lactose-specific II component

This ortholog is lactose PTS system EIIA component.
KEGG ortholog K02786
Symbol: lacF
EC: 2.7.1.207

## Cross-references
* COG: COG1447
* GO: 0008982
* TC: 4.A.3.1

## References
* Breidt F Jr et al. Identification of the genes for the lactose-specific components of the phosphotransferase system in the lac operon of Staphylococcus aureus. J Biol Chem 262:16444-9 (1987) PMID:2824493
